Reaction: L-lysine + L-aspartate + L-glutamate = Aspartyl-Lysyl-Glutamate + 2 H2O
Mass and charge balanced.
Compounds:
- L-lysine (MNXM1364268; chebi:32551), C6H15N2O2, charge 1, SMILES [NH3+]CCCC[C@H]([NH3+])C(=O)[O-]
- L-aspartate (MNXM1364497; chebi:29991), C4H6NO4, charge -1, SMILES [NH3+][C@@H](CC(=O)[O-])C(=O)[O-]
- L-glutamate (MNXM741173; chebi:29985), C5H8NO4, charge -1, SMILES [NH3+][C@@H](CCC(=O)[O-])C(=O)[O-]
- Aspartyl-Lysyl-Glutamate (MNXM744653; biggM:asplysglu), C15H25N4O8, charge -1, SMILES N[C@H](CC(=O)[O-])C(=O)N[C@@H](CCCC[NH3+])C(=O)N[C@H](CCC(=O)[O-])C(=O)O
- H2O (WATER; mnx:WATER), H2O, charge 0, SMILES [H]O[H]

The same reaction in each source database:
- BiGG: L-Aspartate + L-Glutamate + L-Lysine = 2 H2O H2O + Aspartyl-Lysyl-Glutamate
- VMH: 2 Water + Aspartyl-Lysyl-Glutamate => L-glutamate + L-aspartate + L-lysine

Names: Metabolism (Formation/Degradation) of AspLysGlu

Source identifiers: BiGG ASPLYSGLUr, VMH ASPLYSGLUr
MetaNetX MNXR154800
